CCN6
Organism: Homo sapiens
Identifier: O95389
Protein name: Cellular communication network factor 6

Regulation collected from pathway and interaction resources:
- AR (Androgen receptor) regulates transcription of CCN6 [HTRIdb; PMID 20610535]
- E2F4 (Transcription factor E2F4) regulates transcription of CCN6 [HTRIdb; PMID 17531812]
- FOXP3 (Forkhead box protein P3) regulates transcription of CCN6 [HTRIdb; PMID 20554955]

Intercellular roles and location: intracellular, ligand, secreted